ZNF155: pathway-derived functional interactions
Reactome functional interaction network. Organism: Homo sapiens.

- ZNF155 is acted on by [expression control] SIX5.